Herc6 (MGI:MGI:1914388)
Organism: Mus musculus
Type: Gene Ontology causal activity model

Annotated activities:
- Herc6 has cyclin binding [sequence orthology: GO_REF:0000008]
- Herc6 acts causally upstream of or within response to bacterium [expression pattern: PMID 23012479]
- Herc6 acts causally upstream of or within protein ubiquitination [sequence orthology: GO_REF:0000008]
- Herc6 acts causally upstream of or within hematopoietic progenitor cell differentiation [genetic interaction: PMID 24029230]
- Herc6 has ubiquitin protein ligase activity [sequence orthology: GO_REF:0000008]
Other statements:
- Herc6 (located in cytoplasm) [sequence orthology: GO_REF:0000008]